MNXR160004: O antigen group O:51 flippase

Reaction: Periplasmic O antigen group O:51 repeat unit on undecaprenyl diphosphate carrier [side 1] = Periplasmic O antigen group O:51 repeat unit on undecaprenyl diphosphate carrier [side 2]
Mass and charge balanced. Transport between compartments.
Compounds:
- Periplasmic O antigen group O:51 repeat unit on undecaprenyl diphosphate carrier (MNXM1094374; biggM:udcdpglcnac_a1_3_galnac_b1_3_gal_b1_3_glcnac_a1_4_glc)

The same reaction in each source database:
- BiGG OA51F (O antigen group O:51 flippase): Periplasmic O antigen group O:51 repeat unit on undecaprenyl diphosphate carrier [periplasm] = Periplasmic O antigen group O:51 repeat unit on undecaprenyl diphosphate carrier [cytosol]
